5''-Phosphoribosylparomamine
KEGG compound C21260

## Properties
- Formula: C17H34N3O14P
- Exact mass: 535.1778
- Mol weight: 535.44

## Reactions
- 5-Phospho-alpha-D-ribose 1-diphosphate + Paromamine <=> Diphosphate + 5''-Phosphoribosylparomamine (R11280, EC 2.4.2.-)
- 5''-Phosphoribosylparomamine + H2O <=> 5-Ribosylparomamine + Orthophosphate (R11281, EC 3.1.3.-)

## Pathways
- Neomycin, kanamycin and gentamicin biosynthesis (map00524)
- Biosynthesis of secondary metabolites (map01110)

## Cross-references
- PubChem: 315661359
- ChEBI: 182964
